2-dehydro-3,6-dideoxy-6-sulfo-D-galactonate aldolase
EC 4.1.2.67
Also called: 3-deoxy-2-ketosulfogalactonate aldolase; SfcE

Reactions in KEGG
* 2-Dehydro-3,6-dideoxy-6-sulfo-D-galactonate <=> (2S)-3-Sulfolactaldehyde + Pyruvate (R13606)

Orthologs
* 2-dehydro-3,6-dideoxy-6-sulfo-D-galactonate aldolase (sfcE, K28733)
